Tenascin-C complex
Organism: Mus musculus
Complex Portal accession: CPX-471
Also called: Tenascin C complex; Hexabrachion complex; Cytotactin complex
Assembly: Homohexamer

A matricellular glycoprotein complex of the extracellular matrix found in the basement membrane of many cell types. Its expression is highly specific and restricted in space and time: it is expressed transiently in many developing organs and persists in the adult mainly in a few structures bearing high tensile stress, such as tendons, ligaments, and the smooth muscle walls of arteries. Transcriptionally regulated by a large number of transcription factors, growth factors and cytokines as well as mechanical stress and negatively regulated by microRNAs (e.g. miR-335). Involved in the regulation of many embryogenesis and organogenesis pathways such as cell adhesion, cell migration, cell growth, gene expression of Pdgfra and Pdgfrb (P26618/P05622) (through activation via Wnt/beta-catenin signalling pathway), epithelial morphogenesis and neuromuscular junction development. Only widely expressed in adult tissues upon inflammation in response to injury and also appears to play a role in peripheral nervous system axon regeneration. May act as a pro-oncogene. Binds syndecans and a range of different integrins.

Properties: Dimer of tetramers forming six-armed structures, called hexabrachions. Subunits are disulphide-linked to each other within their N-terminal domains. Alternative splicing results in many different forms of tenascin-C containing variable combinations of additional FNIII repeats.

Gene Ontology: regulation of cell growth (GO:0001558); regulation of inflammatory response (GO:0050727); regulation of cell adhesion (GO:0030155); syndecan binding (GO:0045545); positive regulation of gene expression (GO:0010628); morphogenesis of an epithelium (GO:0002009); neuromuscular junction development (GO:0007528); peripheral nervous system axon regeneration (GO:0014012); basement membrane (GO:0005604); regulation of cell migration (GO:0030334); response to wounding (GO:0009611); integrin binding involved in cell-matrix adhesion (GO:0098640); tenascin complex (GO:0090733); extracellular matrix structural constituent (GO:0005201); extracellular matrix (GO:0031012)

Components:
1. Tnc (Tenascin, UniProt Q80YX1), 6 copies

Evidence: biological system reconstruction evidence based on inference from background scientific knowledge used in manual assertion (ECO:0005547)
References: PMID 12845616, PMID 14709716, PMID 18950615, PMID 9593587, PMID 19690384, PMID 16262655, PMID 23658023, PMID 1708391, PMID 10594729, PMID 25793574